# CNAG_00130 regulon (part 1 of 2)

Organism: Cryptococcus neoformans H99
Source: YEASTRACT+
Targets: 2918 genes: 0 with DNA binding evidence, 2918 with expression evidence, 0 with both
Sign: positive means that the factor raises the gene's expression

RNA-seq analysis - WT vs TF Deletion (indirect evidence; PMID 33727360). Strain H99. Condition: Cultures grown overnight in liquid YPD at 30°C, diluted to OD600 0.03, and 200 µL plated onto YPD plates grown overnight at 30°C under normoxia. Plates kept under normoxia (20–21% O2, 5% CO2, 37°C) as controls, grown for 3h. Genes negatively regulated (1023):
CNAG_07304, CNAG_00002, CNAG_00006, CNAG_00011, CNAG_00013, CNAG_00014, CNAG_00035, CNAG_00039, CNAG_00040, CNAG_07308, CNAG_00050, CNAG_00054, CNAG_00055, CNAG_00061, CNAG_00088, CNAG_00092, CNAG_00100, CNAG_07309, CNAG_07310, CNAG_00105, CNAG_07312, CNAG_00122, CNAG_00146, CNAG_00147, CNAG_00148,
CNAG_00149, CNAG_00182, CNAG_00183, CNAG_00184, CNAG_07316, CNAG_07325, CNAG_07329, CNAG_07334, CNAG_07335, CNAG_00233, CNAG_00237, CNAG_00247, CNAG_00248, CNAG_00257, CNAG_00264, CNAG_00275, CNAG_00280, CNAG_00287, CNAG_00294, CNAG_07347, CNAG_00307, CNAG_00309, CNAG_00326, CNAG_00328, CNAG_00330,
CNAG_07352, CNAG_07354, CNAG_00348, CNAG_00359, CNAG_00361, CNAG_00365, CNAG_00369, CNAG_00376, CNAG_07358, CNAG_00389, CNAG_00397, CNAG_00398, CNAG_00409, CNAG_00418, CNAG_00426, CNAG_00436, CNAG_00450, CNAG_00457, CNAG_00461, CNAG_07363, CNAG_00483, CNAG_00500, CNAG_00505, CNAG_00515, CNAG_07365,
CNAG_00539, CNAG_00542, CNAG_00543, CNAG_00559, CNAG_00565, CNAG_00572, CNAG_00573, CNAG_00581, CNAG_00584, CNAG_00586, CNAG_00588, CNAG_00605, CNAG_07370, CNAG_00614, CNAG_00615, CNAG_07372, CNAG_07373, CNAG_00625, CNAG_00626, CNAG_00628, CNAG_00648, CNAG_00661, CNAG_00662, CNAG_00663, CNAG_00668,
CNAG_00682, CNAG_00692, CNAG_00715, CNAG_00728, CNAG_00730, CNAG_00737, CNAG_00741, CNAG_00745, CNAG_00747, CNAG_00750, CNAG_00756, CNAG_00758, CNAG_07960, CNAG_00776, CNAG_00777, CNAG_00782, CNAG_00787, CNAG_00797, CNAG_00800, CNAG_00805, CNAG_00815, CNAG_00836, CNAG_07391, CNAG_00858, CNAG_07393,
CNAG_06801, CNAG_06794, CNAG_07460, CNAG_06767, CNAG_06757, CNAG_06739, CNAG_06732, CNAG_06722, CNAG_06716, CNAG_06704, CNAG_03596, CNAG_03598, CNAG_03599, CNAG_07964, CNAG_03609, CNAG_03629, CNAG_03642, CNAG_03643, CNAG_03663, CNAG_03664, CNAG_03668, CNAG_03669, CNAG_03670, CNAG_03672, CNAG_03673,
CNAG_03674, CNAG_03680, CNAG_03710, CNAG_03716, CNAG_03725, CNAG_03726, CNAG_03727, CNAG_07476, CNAG_03748, CNAG_03754, CNAG_03764, CNAG_03768, CNAG_03775, CNAG_03790, CNAG_03792, CNAG_03806, CNAG_03808, CNAG_03809, CNAG_03815, CNAG_03824, CNAG_03828, CNAG_03832, CNAG_03837, CNAG_03838, CNAG_03839,
CNAG_03840, CNAG_03841, CNAG_03858, CNAG_03859, CNAG_03874, CNAG_03877, CNAG_03882, CNAG_03892, CNAG_03909, CNAG_03913, CNAG_03914, CNAG_03915, CNAG_03916, CNAG_03917, CNAG_03919, CNAG_03920, CNAG_03922, CNAG_03939, CNAG_07485, CNAG_03960, CNAG_07487, CNAG_03973, CNAG_03976, CNAG_03996, CNAG_03999,
CNAG_04009, CNAG_04017, CNAG_04032, CNAG_04039, CNAG_04053, CNAG_04054, CNAG_04059, CNAG_04064, CNAG_04074, CNAG_04077, CNAG_04083, CNAG_04099, CNAG_07497, CNAG_03072, CNAG_03071, CNAG_03068, CNAG_03067, CNAG_03061, CNAG_03057, CNAG_03050, CNAG_03048, CNAG_03040, CNAG_03026, CNAG_03017, CNAG_03016,
CNAG_03011, CNAG_03002, CNAG_03001, CNAG_02979, CNAG_02978, CNAG_02974, CNAG_02973, CNAG_02962, CNAG_02959, CNAG_02958, CNAG_07508, CNAG_07509, CNAG_02950, CNAG_02936, CNAG_02935, CNAG_02934, CNAG_02924, CNAG_02918, CNAG_02903, CNAG_02891, CNAG_02890, CNAG_02873, CNAG_02870, CNAG_02857, CNAG_02853,
CNAG_02852, CNAG_02851, CNAG_02846, CNAG_02839, CNAG_07519, CNAG_02834, CNAG_02833, CNAG_02826, CNAG_02823, CNAG_02822, CNAG_02801, CNAG_02796, CNAG_07523, CNAG_02775, CNAG_02768, CNAG_02752, CNAG_02744, CNAG_02730, CNAG_02718, CNAG_02717, CNAG_02716, CNAG_02697, CNAG_02689, CNAG_02685, CNAG_07555,
CNAG_07559, CNAG_07561, CNAG_07571, CNAG_02590, CNAG_02581, CNAG_02580, CNAG_02568, CNAG_02561, CNAG_06890, CNAG_06905, CNAG_06913, CNAG_06935, CNAG_06936, CNAG_07584, CNAG_04933, CNAG_07794, CNAG_04946, CNAG_04954, CNAG_04979, CNAG_04992, CNAG_04997, CNAG_05002, CNAG_05003, CNAG_05004, CNAG_05005,
CNAG_05006, CNAG_05019, CNAG_05020, CNAG_05026, CNAG_05027, CNAG_05031, CNAG_05032, CNAG_05035, CNAG_05040, CNAG_05041, CNAG_05042, CNAG_05050, CNAG_05058, CNAG_05059, CNAG_05066, CNAG_05068, CNAG_05069, CNAG_05070, CNAG_07808, CNAG_05077, CNAG_05090, CNAG_05099, CNAG_05116, CNAG_05119, CNAG_05129,
CNAG_05130, CNAG_05136, CNAG_05152, CNAG_05155, CNAG_05172, CNAG_05173, CNAG_05180, CNAG_05187, CNAG_05194, CNAG_05198, CNAG_05199, CNAG_05201, CNAG_05218, CNAG_05222, CNAG_05233, CNAG_05235, CNAG_07975, CNAG_05245, CNAG_05250, CNAG_05253, CNAG_05255, CNAG_05256, CNAG_05258, CNAG_05266, CNAG_05283,
CNAG_07826, CNAG_05294, CNAG_05300, CNAG_05301, CNAG_05306, CNAG_05313, CNAG_05325, CNAG_07977, CNAG_07276, CNAG_06876, CNAG_06875, CNAG_06873, CNAG_06872, CNAG_06871, CNAG_06868, CNAG_06846, CNAG_06843, CNAG_06840, CNAG_06836, CNAG_06819, CNAG_06817, CNAG_06816, CNAG_06815, CNAG_06809, CNAG_06807,
CNAG_06806, CNAG_06805, CNAG_07005, CNAG_07004, CNAG_01454, CNAG_07414, CNAG_01443, CNAG_01442, CNAG_01418, CNAG_01417, CNAG_01416, CNAG_01412, CNAG_01376, CNAG_01369, CNAG_01360, CNAG_01354, CNAG_01344, CNAG_01338, CNAG_01331, CNAG_01322, CNAG_01321, CNAG_01302, CNAG_01287, CNAG_01278, CNAG_01274,
CNAG_01266, CNAG_01264, CNAG_01251, CNAG_01239, CNAG_01230, CNAG_01229, CNAG_01217, CNAG_01216, CNAG_07435, CNAG_01204, CNAG_01185, CNAG_01158, CNAG_01138, CNAG_01137, CNAG_01129, CNAG_01120, CNAG_01119, CNAG_01117, CNAG_01116, CNAG_01115, CNAG_01108, CNAG_01095, CNAG_01089, CNAG_01087, CNAG_01080,
CNAG_01069, CNAG_07441, CNAG_07442, CNAG_01063, CNAG_07444, CNAG_01055, CNAG_01052, CNAG_01044, CNAG_01043, CNAG_01019, CNAG_01005, CNAG_00998, CNAG_00990, CNAG_00978, CNAG_00976, CNAG_07445, CNAG_07446, CNAG_00960, CNAG_00938, CNAG_00936, CNAG_00935, CNAG_00933, CNAG_00932, CNAG_00925, CNAG_00919,
CNAG_00909, CNAG_00907, CNAG_00886, CNAG_00879, CNAG_00875, CNAG_00871, CNAG_00869, CNAG_07458, CNAG_07621, CNAG_02558, CNAG_02557, CNAG_02556, CNAG_02539, CNAG_02538, CNAG_02532, CNAG_02529, CNAG_02528, CNAG_02526, CNAG_02519, CNAG_02515, CNAG_02512, CNAG_02511, CNAG_02503, CNAG_02500, CNAG_02498,
CNAG_02496, CNAG_02495, CNAG_02493, CNAG_02485, CNAG_02484, CNAG_02447, CNAG_02439, CNAG_02438, CNAG_02423, CNAG_02422, CNAG_02402, CNAG_02399, CNAG_02386, CNAG_02377, CNAG_02372, CNAG_02361, CNAG_02347, CNAG_02344, CNAG_02339, CNAG_02336, CNAG_02327, CNAG_02315, CNAG_02281, CNAG_02270, CNAG_02266,
CNAG_02240, CNAG_02237, CNAG_02230, CNAG_02229, CNAG_02226, CNAG_02225, CNAG_02223, CNAG_02222, CNAG_02219, CNAG_02216, CNAG_02213, CNAG_02201, CNAG_02191, CNAG_02189, CNAG_02175, CNAG_02174, CNAG_02151, CNAG_02131, CNAG_02130, CNAG_02107, CNAG_02106, CNAG_02102, CNAG_02101, CNAG_02100, CNAG_02099,
CNAG_02093, CNAG_02087, CNAG_02081, CNAG_02064, CNAG_02058, CNAG_02055, CNAG_02054, CNAG_02023, CNAG_06526, CNAG_06540, CNAG_06551, CNAG_06552, CNAG_06556, CNAG_07659, CNAG_07660, CNAG_06576, CNAG_06578, CNAG_06585, CNAG_06592, CNAG_06594, CNAG_06595, CNAG_06600, CNAG_06601, CNAG_06606, CNAG_06621,
CNAG_06622, CNAG_06624, CNAG_06628, CNAG_06640, CNAG_06659, CNAG_06672, CNAG_07665, CNAG_07177, CNAG_06690, CNAG_06693, CNAG_05676, CNAG_07667, CNAG_05692, CNAG_05696, CNAG_05708, CNAG_07669, CNAG_05714, CNAG_05718, CNAG_05721, CNAG_05723, CNAG_05737, CNAG_05742, CNAG_05750, CNAG_05753, CNAG_05759,
CNAG_05765, CNAG_05767, CNAG_05778, CNAG_07674, CNAG_05783, CNAG_07675, CNAG_05807, CNAG_05815, CNAG_05834, CNAG_05842, CNAG_05844, CNAG_05847, CNAG_07676, CNAG_05871, CNAG_05875, CNAG_05881, CNAG_05886, CNAG_05889, CNAG_05909, CNAG_05913, CNAG_05918, CNAG_07685, CNAG_07695, CNAG_07701, CNAG_07702,
CNAG_05974, CNAG_05979, CNAG_07706, CNAG_03084, CNAG_03086, CNAG_03103, CNAG_03110, CNAG_07994, CNAG_03114, CNAG_03115, CNAG_03120, CNAG_03122, CNAG_03128, CNAG_03136, CNAG_03137, CNAG_03151, CNAG_03162, CNAG_03168, CNAG_03170, CNAG_03173, CNAG_03176, CNAG_03206, CNAG_03220, CNAG_03225, CNAG_03230,
CNAG_03231, CNAG_03233, CNAG_03234, CNAG_03239, CNAG_03247, CNAG_03266, CNAG_03269, CNAG_03275, CNAG_03276, CNAG_03279, CNAG_03280, CNAG_03292, CNAG_03309, CNAG_03311, CNAG_03318, CNAG_03358, CNAG_03375, CNAG_03388, CNAG_03389, CNAG_03395, CNAG_03400, CNAG_03407, CNAG_07729, CNAG_03412, CNAG_03413,
CNAG_03420, CNAG_03425, CNAG_03437, CNAG_03452, CNAG_03455, CNAG_07738, CNAG_03473, CNAG_03482, CNAG_03486, CNAG_03487, CNAG_03492, CNAG_03493, CNAG_03503, CNAG_03504, CNAG_03508, CNAG_03509, CNAG_03517, CNAG_03518, CNAG_03519, CNAG_03520, CNAG_03527, CNAG_07995, CNAG_03543, CNAG_03544, CNAG_03558,
CNAG_03561, CNAG_03575, CNAG_07996, CNAG_03589, CNAG_03592, CNAG_06976, CNAG_06969, CNAG_04106, CNAG_04110, CNAG_04113, CNAG_04119, CNAG_04136, CNAG_04186, CNAG_04195, CNAG_04206, CNAG_04209, CNAG_04211, CNAG_04213, CNAG_04219, CNAG_04225, CNAG_04226, CNAG_04228, CNAG_04229, CNAG_04230, CNAG_04236,
CNAG_04242, CNAG_04253, CNAG_04262, CNAG_04271, CNAG_04273, CNAG_04293, CNAG_04294, CNAG_04295, CNAG_04307, CNAG_04325, CNAG_04327, CNAG_04331, CNAG_04332, CNAG_04335, CNAG_04340, CNAG_04349, CNAG_04350, CNAG_04351, CNAG_04359, CNAG_04388, CNAG_04397, CNAG_04399, CNAG_04408, CNAG_04416, CNAG_07767,
CNAG_07768, CNAG_04417, CNAG_07769, CNAG_04432, CNAG_04447, CNAG_04469, CNAG_04470, CNAG_04495, CNAG_04502, CNAG_04521, CNAG_04522, CNAG_04523, CNAG_04531, CNAG_04537, CNAG_07000, CNAG_07784, CNAG_07788, CNAG_07790, CNAG_07791, CNAG_07837, CNAG_04922, CNAG_04920, CNAG_07838, CNAG_04892, CNAG_04888,
CNAG_07844, CNAG_04855, CNAG_04854, CNAG_04851, CNAG_04849, CNAG_04841, CNAG_04819, CNAG_04818, CNAG_04806, CNAG_04804, CNAG_04801, CNAG_04794, CNAG_04793, CNAG_04792, CNAG_04782, CNAG_07851, CNAG_04774, CNAG_04773, CNAG_04760, CNAG_04758, CNAG_04747, CNAG_04741, CNAG_04735, CNAG_04724, CNAG_04713,
CNAG_04707, CNAG_04705, CNAG_04691, CNAG_04687, CNAG_07856, CNAG_04679, CNAG_04677, CNAG_04652, CNAG_04640, CNAG_04634, CNAG_04631, CNAG_04630, CNAG_04625, CNAG_04612, CNAG_04611, CNAG_04607, CNAG_04606, CNAG_04599, CNAG_04589, CNAG_04585, CNAG_04582, CNAG_04581, CNAG_07860, CNAG_07861, CNAG_07862,
CNAG_04564, CNAG_04563, CNAG_04561, CNAG_07867, CNAG_04558, CNAG_04557, CNAG_04556, CNAG_07868, CNAG_01470, CNAG_01477, CNAG_01479, CNAG_01483, CNAG_01487, CNAG_01493, CNAG_01494, CNAG_01500, CNAG_01501, CNAG_01510, CNAG_07589, CNAG_01525, CNAG_01526, CNAG_01527, CNAG_01528, CNAG_01530, CNAG_01534,
CNAG_01539, CNAG_01542, CNAG_01545, CNAG_01553, CNAG_01554, CNAG_01561, CNAG_01565, CNAG_01567, CNAG_01576, CNAG_01579, CNAG_01580, CNAG_01586, CNAG_01600, CNAG_01601, CNAG_01604, CNAG_07593, CNAG_01619, CNAG_01621, CNAG_01622, CNAG_01630, CNAG_01632, CNAG_01642, CNAG_01648, CNAG_01649, CNAG_01653,
CNAG_01667, CNAG_01669, CNAG_01670, CNAG_07596, CNAG_01695, CNAG_01696, CNAG_01711, CNAG_01728, CNAG_01743, CNAG_01745, CNAG_01746, CNAG_07601, CNAG_01761, CNAG_08008, CNAG_01770, CNAG_01771, CNAG_01776, CNAG_01781, CNAG_01787, CNAG_01788, CNAG_01794, CNAG_01795, CNAG_01796, CNAG_01797, CNAG_01799,
CNAG_01806, CNAG_01815, CNAG_01822, CNAG_01834, CNAG_01854, CNAG_01874, CNAG_01879, CNAG_01889, CNAG_01890, CNAG_01897, CNAG_01900, CNAG_01902, CNAG_01908, CNAG_01923, CNAG_01946, CNAG_01952, CNAG_01964, CNAG_07613, CNAG_01984, CNAG_02004, CNAG_02010, CNAG_02011, CNAG_07619, CNAG_06955, CNAG_07894,
CNAG_05997, CNAG_05999, CNAG_06009, CNAG_06010, CNAG_06021, CNAG_06022, CNAG_06027, CNAG_06051, CNAG_06052, CNAG_06056, CNAG_06068, CNAG_06080, CNAG_06098, CNAG_06100, CNAG_06101, CNAG_06103, CNAG_06104, CNAG_07903, CNAG_06114, CNAG_06119, CNAG_06120, CNAG_06131, CNAG_06134, CNAG_06138, CNAG_06145,
CNAG_08018, CNAG_06147, CNAG_06166, CNAG_06170, CNAG_06172, CNAG_07908, CNAG_06178, CNAG_07911, CNAG_06191, CNAG_06193, CNAG_06195, CNAG_06203, CNAG_06220, CNAG_06228, CNAG_06237, CNAG_06238, CNAG_06243, CNAG_06244, CNAG_06245, CNAG_06249, CNAG_06250, CNAG_06252, CNAG_06986, CNAG_07919, CNAG_06259,
CNAG_07923, CNAG_06273, CNAG_06278, CNAG_06291, CNAG_06292, CNAG_06311, CNAG_06336, CNAG_06337, CNAG_06346, CNAG_06360, CNAG_06377, CNAG_07936, CNAG_06400, CNAG_06401, CNAG_06439, CNAG_06452, CNAG_06460, CNAG_06465, CNAG_06469, CNAG_06475, CNAG_06482, CNAG_06495, CNAG_06501, CNAG_05337, CNAG_05338,
CNAG_08020, CNAG_05344, CNAG_05356, CNAG_05357, CNAG_05366, CNAG_07873, CNAG_05369, CNAG_05375, CNAG_05378, CNAG_05389, CNAG_05396, CNAG_05407, CNAG_05411, CNAG_05416, CNAG_05423, CNAG_05424, CNAG_08024, CNAG_05432, CNAG_05461, CNAG_05462, CNAG_08025, CNAG_05470, CNAG_05478, CNAG_05479, CNAG_05497,
CNAG_07884, CNAG_05511, CNAG_05523, CNAG_05527, CNAG_05532, CNAG_05533, CNAG_05539, CNAG_05540, CNAG_05546, CNAG_05547, CNAG_05548, CNAG_05554, CNAG_05567, CNAG_05579, CNAG_05587, CNAG_07887, CNAG_05602, CNAG_05607, CNAG_07888, CNAG_05622, CNAG_05631, CNAG_05638, CNAG_05653

RNA-seq analysis - WT vs TF Deletion (indirect evidence; PMID 33727360). Strain H99. Condition: Cultures grown overnight in liquid YPD at 30°C, diluted to OD600 0.03, and 200 µL plated onto YPD plates grown overnight at 30°C under normoxia. Plates kept under normoxia (20–21% O2, 5% CO2, 37°C) as controls, grown for 3h. Genes positively regulated (777):
CNAG_00001, CNAG_00005, CNAG_00007, CNAG_00009, CNAG_00019, CNAG_00034, CNAG_00036, CNAG_00043, CNAG_00047, CNAG_00057, CNAG_00063, CNAG_00064, CNAG_00074, CNAG_00075, CNAG_00076, CNAG_00079, CNAG_00091, CNAG_00101, CNAG_00107, CNAG_00115, CNAG_00128, CNAG_00132, CNAG_00133, CNAG_00134, CNAG_00162,
CNAG_00192, CNAG_00229, CNAG_00254, CNAG_00259, CNAG_00268, CNAG_00277, CNAG_00292, CNAG_07348, CNAG_00301, CNAG_00336, CNAG_00337, CNAG_07356, CNAG_00370, CNAG_00371, CNAG_00372, CNAG_00373, CNAG_00384, CNAG_00393, CNAG_00394, CNAG_00407, CNAG_00413, CNAG_00420, CNAG_00421, CNAG_00422, CNAG_00453,
CNAG_00454, CNAG_00464, CNAG_00465, CNAG_00468, CNAG_00472, CNAG_00473, CNAG_00475, CNAG_00485, CNAG_00486, CNAG_00487, CNAG_00488, CNAG_00493, CNAG_00497, CNAG_00512, CNAG_00519, CNAG_00522, CNAG_00524, CNAG_00531, CNAG_00537, CNAG_00546, CNAG_00555, CNAG_00564, CNAG_00575, CNAG_00597, CNAG_00600,
CNAG_00607, CNAG_00636, CNAG_00640, CNAG_00672, CNAG_00680, CNAG_00681, CNAG_00686, CNAG_00699, CNAG_00701, CNAG_00703, CNAG_00707, CNAG_00708, CNAG_00711, CNAG_00714, CNAG_07382, CNAG_00727, CNAG_00732, CNAG_00771, CNAG_00779, CNAG_00781, CNAG_00793, CNAG_00808, CNAG_00811, CNAG_00821, CNAG_00832,
CNAG_00834, CNAG_00847, CNAG_00848, CNAG_06800, CNAG_06781, CNAG_06778, CNAG_06771, CNAG_07962, CNAG_06765, CNAG_06755, CNAG_06753, CNAG_06745, CNAG_06729, CNAG_07464, CNAG_06710, CNAG_03595, CNAG_03626, CNAG_03646, CNAG_03647, CNAG_03649, CNAG_03656, CNAG_03658, CNAG_03660, CNAG_03667, CNAG_03685,
CNAG_03687, CNAG_03693, CNAG_03695, CNAG_03701, CNAG_03702, CNAG_03705, CNAG_03712, CNAG_03713, CNAG_07475, CNAG_03715, CNAG_03728, CNAG_03732, CNAG_03747, CNAG_03759, CNAG_03769, CNAG_07965, CNAG_03780, CNAG_03783, CNAG_03834, CNAG_03844, CNAG_03856, CNAG_03861, CNAG_03873, CNAG_03883, CNAG_03902,
CNAG_03910, CNAG_03937, CNAG_03948, CNAG_03950, CNAG_03977, CNAG_03991, CNAG_03993, CNAG_04004, CNAG_04011, CNAG_04018, CNAG_04021, CNAG_04026, CNAG_04027, CNAG_04041, CNAG_04045, CNAG_07492, CNAG_04072, CNAG_04076, CNAG_04079, CNAG_04080, CNAG_04091, CNAG_04093, CNAG_06963, CNAG_03079, CNAG_03078,
CNAG_03064, CNAG_03060, CNAG_03058, CNAG_03053, CNAG_03047, CNAG_03046, CNAG_03045, CNAG_03044, CNAG_03023, CNAG_03015, CNAG_03012, CNAG_03000, CNAG_02998, CNAG_02986, CNAG_02983, CNAG_02967, CNAG_02966, CNAG_02952, CNAG_07511, CNAG_07512, CNAG_02939, CNAG_02938, CNAG_02931, CNAG_02923, CNAG_02922,
CNAG_02912, CNAG_02899, CNAG_02868, CNAG_02845, CNAG_02842, CNAG_02811, CNAG_02797, CNAG_02793, CNAG_02791, CNAG_02787, CNAG_02751, CNAG_02739, CNAG_02684, CNAG_07533, CNAG_07535, CNAG_07554, CNAG_07560, CNAG_07563, CNAG_07565, CNAG_07566, CNAG_02603, CNAG_02591, CNAG_02577, CNAG_02563, CNAG_02562,
CNAG_07971, CNAG_06879, CNAG_06880, CNAG_06881, CNAG_06897, CNAG_06898, CNAG_06923, CNAG_06924, CNAG_06928, CNAG_06929, CNAG_04953, CNAG_04957, CNAG_04962, CNAG_04963, CNAG_07797, CNAG_04970, CNAG_04975, CNAG_04981, CNAG_04986, CNAG_05045, CNAG_05076, CNAG_05104, CNAG_05107, CNAG_05109, CNAG_05111,
CNAG_05115, CNAG_05131, CNAG_05132, CNAG_05151, CNAG_07818, CNAG_05181, CNAG_05189, CNAG_05229, CNAG_05251, CNAG_05254, CNAG_05264, CNAG_05265, CNAG_05287, CNAG_05293, CNAG_05304, CNAG_05309, CNAG_05312, CNAG_05329, CNAG_06863, CNAG_06853, CNAG_06849, CNAG_07401, CNAG_06835, CNAG_06829, CNAG_06820,
CNAG_07415, CNAG_01419, CNAG_01387, CNAG_01385, CNAG_01384, CNAG_01341, CNAG_01340, CNAG_01332, CNAG_07980, CNAG_01325, CNAG_01300, CNAG_01291, CNAG_01290, CNAG_01277, CNAG_01276, CNAG_01275, CNAG_01263, CNAG_06949, CNAG_01257, CNAG_01252, CNAG_01243, CNAG_07981, CNAG_01238, CNAG_01224, CNAG_07434,
CNAG_01201, CNAG_01198, CNAG_01187, CNAG_01174, CNAG_01172, CNAG_01170, CNAG_01163, CNAG_01155, CNAG_01149, CNAG_01144, CNAG_01143, CNAG_01136, CNAG_01135, CNAG_01133, CNAG_01103, CNAG_01102, CNAG_01070, CNAG_01062, CNAG_01061, CNAG_01058, CNAG_01047, CNAG_01046, CNAG_01031, CNAG_01022, CNAG_01021,
CNAG_01014, CNAG_01013, CNAG_01007, CNAG_01004, CNAG_01003, CNAG_01000, CNAG_00996, CNAG_00995, CNAG_00984, CNAG_00961, CNAG_07447, CNAG_00930, CNAG_00929, CNAG_00904, CNAG_00902, CNAG_00895, CNAG_00890, CNAG_00866, CNAG_02554, CNAG_02553, CNAG_02550, CNAG_02543, CNAG_02542, CNAG_02541, CNAG_02525,
CNAG_02491, CNAG_02482, CNAG_02473, CNAG_07627, CNAG_02460, CNAG_02459, CNAG_02458, CNAG_02424, CNAG_02419, CNAG_02418, CNAG_02389, CNAG_02384, CNAG_02364, CNAG_02362, CNAG_02335, CNAG_02331, CNAG_02330, CNAG_02323, CNAG_02310, CNAG_02291, CNAG_02280, CNAG_07635, CNAG_02263, CNAG_02260, CNAG_02255,
CNAG_02218, CNAG_02197, CNAG_02193, CNAG_02188, CNAG_02183, CNAG_02171, CNAG_02165, CNAG_02159, CNAG_02145, CNAG_02136, CNAG_02129, CNAG_02128, CNAG_02127, CNAG_02119, CNAG_02113, CNAG_02104, CNAG_02082, CNAG_02079, CNAG_02073, CNAG_02072, CNAG_02071, CNAG_02070, CNAG_02069, CNAG_02061, CNAG_02059,
CNAG_02051, CNAG_02044, CNAG_02043, CNAG_02041, CNAG_06529, CNAG_06530, CNAG_06538, CNAG_06541, CNAG_06554, CNAG_06559, CNAG_06567, CNAG_07124, CNAG_06574, CNAG_07661, CNAG_06588, CNAG_06620, CNAG_06623, CNAG_06630, CNAG_06631, CNAG_06632, CNAG_06633, CNAG_06638, CNAG_06658, CNAG_06666, CNAG_06667,
CNAG_06668, CNAG_06669, CNAG_06698, CNAG_05683, CNAG_05684, CNAG_05685, CNAG_05698, CNAG_05699, CNAG_05701, CNAG_05702, CNAG_05732, CNAG_05739, CNAG_05752, CNAG_05768, CNAG_05769, CNAG_05784, CNAG_05785, CNAG_05788, CNAG_05794, CNAG_05799, CNAG_05800, CNAG_05809, CNAG_05839, CNAG_05840, CNAG_05843,
CNAG_05855, CNAG_05865, CNAG_05867, CNAG_05868, CNAG_05873, CNAG_05874, CNAG_05888, CNAG_05895, CNAG_05911, CNAG_05914, CNAG_05925, CNAG_05937, CNAG_05962, CNAG_05963, CNAG_03109, CNAG_03119, CNAG_03127, CNAG_07713, CNAG_03142, CNAG_03143, CNAG_03146, CNAG_03152, CNAG_03156, CNAG_03167, CNAG_03195,
CNAG_03198, CNAG_03202, CNAG_03213, CNAG_07720, CNAG_03221, CNAG_03226, CNAG_03227, CNAG_03228, CNAG_03243, CNAG_03262, CNAG_03265, CNAG_03268, CNAG_03302, CNAG_03323, CNAG_03326, CNAG_03329, CNAG_03333, CNAG_03346, CNAG_03353, CNAG_03355, CNAG_03359, CNAG_03376, CNAG_03377, CNAG_03382, CNAG_03383,
CNAG_03385, CNAG_03397, CNAG_03408, CNAG_03426, CNAG_03438, CNAG_07733, CNAG_03444, CNAG_03454, CNAG_03461, CNAG_03463, CNAG_03465, CNAG_03477, CNAG_03495, CNAG_03513, CNAG_03516, CNAG_07745, CNAG_07746, CNAG_03545, CNAG_03563, CNAG_03565, CNAG_03566, CNAG_03572, CNAG_07747, CNAG_06977, CNAG_07752,
CNAG_04101, CNAG_04104, CNAG_04105, CNAG_04108, CNAG_04111, CNAG_04112, CNAG_04114, CNAG_07756, CNAG_04139, CNAG_04141, CNAG_04142, CNAG_04148, CNAG_04152, CNAG_04163, CNAG_04168, CNAG_04170, CNAG_04175, CNAG_04176, CNAG_04185, CNAG_04188, CNAG_04189, CNAG_04190, CNAG_04203, CNAG_04204, CNAG_04217,
CNAG_04224, CNAG_04231, CNAG_04232, CNAG_04237, CNAG_04259, CNAG_04275, CNAG_04291, CNAG_04300, CNAG_04310, CNAG_04313, CNAG_04324, CNAG_04337, CNAG_04338, CNAG_04339, CNAG_04414, CNAG_04445, CNAG_04448, CNAG_04449, CNAG_04474, CNAG_04479, CNAG_04496, CNAG_04510, CNAG_04512, CNAG_07778, CNAG_04535,
CNAG_04927, CNAG_04926, CNAG_07839, CNAG_07840, CNAG_04903, CNAG_04895, CNAG_04894, CNAG_04891, CNAG_04884, CNAG_04879, CNAG_04876, CNAG_04859, CNAG_04835, CNAG_07845, CNAG_04799, CNAG_04790, CNAG_04759, CNAG_04757, CNAG_04756, CNAG_04755, CNAG_04753, CNAG_04752, CNAG_04726, CNAG_04718, CNAG_04698,
CNAG_04692, CNAG_04683, CNAG_04682, CNAG_04681, CNAG_04675, CNAG_04673, CNAG_04663, CNAG_04662, CNAG_04659, CNAG_04658, CNAG_04650, CNAG_04635, CNAG_04629, CNAG_04628, CNAG_04623, CNAG_04622, CNAG_04621, CNAG_04620, CNAG_04614, CNAG_04587, CNAG_04574, CNAG_01464, CNAG_01465, CNAG_01480, CNAG_01490,
CNAG_01498, CNAG_01519, CNAG_01558, CNAG_01559, CNAG_01562, CNAG_01573, CNAG_01574, CNAG_01608, CNAG_07594, CNAG_01623, CNAG_01624, CNAG_01628, CNAG_01638, CNAG_01658, CNAG_01666, CNAG_01681, CNAG_01683, CNAG_07597, CNAG_01690, CNAG_01691, CNAG_01713, CNAG_01714, CNAG_01723, CNAG_01737, CNAG_01740,
CNAG_01777, CNAG_01803, CNAG_01835, CNAG_01853, CNAG_01885, CNAG_01891, CNAG_01892, CNAG_01914, CNAG_01915, CNAG_01922, CNAG_01924, CNAG_01925, CNAG_01939, CNAG_01942, CNAG_01951, CNAG_01954, CNAG_01955, CNAG_01957, CNAG_01962, CNAG_01976, CNAG_01981, CNAG_01983, CNAG_01988, CNAG_01989, CNAG_01990,
CNAG_01991, CNAG_02000, CNAG_02001, CNAG_05994, CNAG_06000, CNAG_06024, CNAG_06026, CNAG_06032, CNAG_06034, CNAG_06063, CNAG_06064, CNAG_06075, CNAG_06079, CNAG_06081, CNAG_06087, CNAG_06088, CNAG_06092, CNAG_06105, CNAG_06108, CNAG_06109, CNAG_07904, CNAG_06123, CNAG_06140, CNAG_06141, CNAG_06156,
CNAG_06157, CNAG_06160, CNAG_06162, CNAG_08019, CNAG_06169, CNAG_06205, CNAG_06206, CNAG_06207, CNAG_06214, CNAG_06222, CNAG_06236, CNAG_06240, CNAG_06242, CNAG_06260, CNAG_06267, CNAG_06272, CNAG_06274, CNAG_06285, CNAG_06286, CNAG_06290, CNAG_06297, CNAG_06298, CNAG_06334, CNAG_06352, CNAG_06363,
CNAG_06372, CNAG_06373, CNAG_06374, CNAG_06381, CNAG_06387, CNAG_06388, CNAG_06404, CNAG_06407, CNAG_06428, CNAG_06432, CNAG_07939, CNAG_06446, CNAG_06447, CNAG_06451, CNAG_06471, CNAG_06493, CNAG_06494, CNAG_06497, CNAG_06512, CNAG_05351, CNAG_05383, CNAG_05387, CNAG_05392, CNAG_05394, CNAG_05402,
CNAG_05408, CNAG_05409, CNAG_05425, CNAG_05458, CNAG_05480, CNAG_05483, CNAG_05496, CNAG_05502, CNAG_05507, CNAG_05513, CNAG_05537, CNAG_05551, CNAG_05556, CNAG_05562, CNAG_05564, CNAG_05573, CNAG_05574, CNAG_05586, CNAG_05599, CNAG_05616, CNAG_05623, CNAG_08029, CNAG_05626, CNAG_05641, CNAG_05655,
CNAG_05662, CNAG_09002

RNA-seq analysis - WT vs TF Deletion (indirect evidence; PMID 33727360). Strain H99. Condition: Cultures grown overnight in liquid YPD at 30°C, diluted to OD600 0.03, and 200 µL plated onto YPD plates grown overnight at 30°C under normoxia. Plates transferred to hypoxia chamber (0.1% O2, 5% CO2, 37°C), grown for 3h. Genes negatively regulated (1108):
CNAG_00002, CNAG_00011, CNAG_00013, CNAG_00014, CNAG_00016, CNAG_00040, CNAG_07308, CNAG_00045, CNAG_00049, CNAG_00050, CNAG_00051, CNAG_00054, CNAG_00055, CNAG_00057, CNAG_00060, CNAG_00067, CNAG_00077, CNAG_00081, CNAG_00082, CNAG_00083, CNAG_00091, CNAG_00092, CNAG_00098, CNAG_07310, CNAG_07312,
CNAG_00122, CNAG_00130, CNAG_00135, CNAG_00136, CNAG_00147, CNAG_00148, CNAG_00149, CNAG_00150, CNAG_00151, CNAG_00154, CNAG_00161, CNAG_00174, CNAG_00182, CNAG_07317, CNAG_07319, CNAG_07320, CNAG_07324, CNAG_07325, CNAG_07326, CNAG_07329, CNAG_07334, CNAG_07029, CNAG_00235, CNAG_00237, CNAG_00238,
CNAG_00239, CNAG_00253, CNAG_00263, CNAG_00270, CNAG_00271, CNAG_00274, CNAG_00275, CNAG_00279, CNAG_00287, CNAG_00294, CNAG_00305, CNAG_00307, CNAG_00315, CNAG_00318, CNAG_00322, CNAG_00326, CNAG_07354, CNAG_00346, CNAG_00361, CNAG_00374, CNAG_07358, CNAG_00385, CNAG_00387, CNAG_00396, CNAG_00397,
CNAG_00398, CNAG_00400, CNAG_00425, CNAG_00457, CNAG_00458, CNAG_00470, CNAG_00483, CNAG_00505, CNAG_00517, CNAG_07953, CNAG_00536, CNAG_00538, CNAG_00554, CNAG_00559, CNAG_00560, CNAG_00563, CNAG_00565, CNAG_00575, CNAG_00581, CNAG_00584, CNAG_00605, CNAG_07370, CNAG_00622, CNAG_00623, CNAG_00625,
CNAG_00626, CNAG_07377, CNAG_00638, CNAG_00643, CNAG_00648, CNAG_00654, CNAG_00662, CNAG_00663, CNAG_00667, CNAG_00685, CNAG_00686, CNAG_00692, CNAG_00715, CNAG_00728, CNAG_00729, CNAG_00737, CNAG_00738, CNAG_00741, CNAG_00745, CNAG_00747, CNAG_00756, CNAG_00758, CNAG_07960, CNAG_00766, CNAG_00782,

Systematic name: CNAG_00130
Product: CAMK/CAMK1/CAMK1-RCK protein kinase
